Organism: Saccharomyces cerevisiae S288C
EC: 7.1.1.9
Location: Mitochondrion inner membrane; Multi-pass membrane protein
General function: Involved in copper ion binding
Specific function: Cytochrome c oxidase is the component of the respiratory chain that catalyzes the reduction of oxygen to water. Subunits 1- 3 form the functional core of the enzyme complex. Subunit 2 transfers the electrons from cytochrome c via its binuclear copper A center to the bimetallic center of the catalytic subunit 1

Pathways:
Oxidative phosphorylation (PW002461); Oxidative phosphorylation (ec00190)

Metabolites:
hydron

Gene Ontology:
Component: cell part; membrane; membrane part; intrinsic to membrane; integral to membrane
Function: oxidoreductase activity; heme binding; electron carrier activity; catalytic activity; heme-copper terminal oxidase activity; cytochrome-c oxidase activity; copper ion binding; binding; ion binding; cation binding; metal ion binding; transition metal ion binding; iron ion binding
Process: generation of precursor metabolites and energy; metabolic process; electron transport chain; respiratory electron transport chain; cellular metabolic process

References:
PMID 225327, PMID 230513, PMID 9872396, PMID 2547760, PMID 226981, PMID 7851399

Protein: Cytochrome c oxidase subunit 2 (COX2, Q0250, UniProt P00410); also called Cytochrome c oxidase polypeptide II